Type: small molecule
Organism: Homo sapiens

Curated causal relations that act on it:
- HAS1-HAS2 hyaluronan biosynthesis complex (complex: HAS1, HAS2) up-regulates the quantity of [this small molecule] by chemical modification.
  Evidence (PMID 25795779; Homo sapiens): In vertebrates, hyaluronan is produced in the plasma membrane from cytosolic UDP-sugar substrates by hyaluronan synthase 1-3 (HAS1-3) isoenzymes that transfer N-acetylglucosamine (GlcNAc) and glucuronic acid (GlcUA) in alternative positions in the growing polysaccharide chain during its simultaneous extrusion into the extracellular space.
- HAS2-HAS3 hyaluronan biosynthesis complex (complex: HAS3, HAS2) up-regulates the quantity of [this small molecule] by chemical modification.
  Evidence (PMID 25795779; Homo sapiens): In vertebrates, hyaluronan is produced in the plasma membrane from cytosolic UDP-sugar substrates by hyaluronan synthase 1-3 (HAS1-3) isoenzymes that transfer N-acetylglucosamine (GlcNAc) and glucuronic acid (GlcUA) in alternative positions in the growing polysaccharide chain during its simultaneous extrusion into the extracellular space.
- hyaluronate (small molecule) up-regulates the quantity of [this small molecule] as its precursor.
  Evidence (PMID 25795779; Homo sapiens): In vertebrates, hyaluronan is produced in the plasma membrane from cytosolic UDP-sugar substrates by hyaluronan synthase 1-3 (HAS1-3) isoenzymes that transfer N-acetylglucosamine (GlcNAc) and glucuronic acid (GlcUA) in alternative positions in the growing polysaccharide chain during its simultaneous extrusion into the extracellular space.

Regulated entity: N-acetyl-beta-D-glucosaminyl-(1->4)-[hyaluronate]
Identifier: CHEBI:132154